testosterone undecanoate
Mesocricetus auratus, Comparative Toxicogenomics Database, MeSH C010792

Interactions in context:
- [testosterone 17 beta-cypionate co-treated with Nandrolone co-treated with testosterone undecanoate] results in increased expression of FOS protein (PMID 17113655)
- [testosterone 17 beta-cypionate co-treated with Nandrolone co-treated with testosterone undecanoate] results in decreased expression of HTR1A protein (PMID 16914188)
